Reaction: H2O + 1,2-Dibutanoyl-sn-glycero-3-phospho-(1'-inositol 3',4',5'-trisphosphate) <-> Phosphate + 1,2-Dibutanoyl-sn-glycero-3-phospho-(1'-inositol 3',4'-bisphosphate) (SABIO-RK)

Homo sapiens: phosphoinositide 5-phosphatase (EC 3.1.3.36), INPPL1 (O15357). Source: Comparative mechanistic and substrate specificity study of inositol polyphosphate 5-phosphatase Schizosaccharomyces pombe Synaptojanin and SHIP2 (PMID 15316017).
  H2O + 1,2-Dibutanoyl-sn-glycero-3-phospho-(1'-inositol 3',4',5'-trisphosphate) => Phosphate + 1,2-Dibutanoyl-sn-glycero-3-phospho-(1'-inositol 3',4'-bisphosphate); cofactor Mg2+
  values for wildtype SHIP2, pH 7.4, 30.0 °C: kcat/Km(1,2-Dibutanoyl-sn-glycero-3-phospho-(1'-inositol 3',4',5'-trisphosphate)) 1.01e+04 M^-1 s^-1
Schizosaccharomyces pombe: phosphoinositide 5-phosphatase (EC 3.1.3.36), syj1 (O43001). Source: Comparative mechanistic and substrate specificity study of inositol polyphosphate 5-phosphatase Schizosaccharomyces pombe Synaptojanin and SHIP2 (PMID 15316017).
  H2O + 1,2-Dibutanoyl-sn-glycero-3-phospho-(1'-inositol 3',4',5'-trisphosphate) => Phosphate + 1,2-Dibutanoyl-sn-glycero-3-phospho-(1'-inositol 3',4'-bisphosphate); cofactor Mg2+
  values for wildtype, pH 7.4, 30.0 °C: kcat/Km(1,2-Dibutanoyl-sn-glycero-3-phospho-(1'-inositol 3',4',5'-trisphosphate)) 1.3e+04 M^-1 s^-1